Cyclic-guanylate-specific phosphodiesterase (PA2200)

Organism: Pseudomonas aeruginosa PAO1
Location: Cytoplasmic Membrane
Specific function: cyclic-guanylate-specific phosphodiesterase activity